Pathway: LPS lipid A biosynthesis
Organism: Pseudomonas paraeruginosa (strain DSM 24068 / PA7) (Pseudomonas aeruginosa (strain PA7))

Class: Bacterial outer membrane biogenesis

Member: Bifunctional protein GlmU, gene glmU (PSPA7_6354), UniProt A6VF30, EC 2.7.7.23, 2.3.1.157
  alpha-D-glucosamine 1-phosphate + acetyl-CoA = N-acetyl-alpha-D-glucosamine 1-phosphate + CoA + H(+) [RHEA:13725]
  N-acetyl-alpha-D-glucosamine 1-phosphate + UTP + H(+) = UDP-N-acetyl-alpha-D-glucosamine + diphosphate [RHEA:13509]
  Cofactors: Mg(2+)
  Location: Cytoplasm
  Function: Catalyzes the last two sequential reactions in the de novo biosynthetic pathway for UDP-N-acetylglucosamine (UDP-GlcNAc). The C-terminal domain catalyzes the transfer of acetyl group from acetyl coenzyme A to glucosamine-1-phosphate (GlcN-1-P) to produce N-acetylglucosamine-1-phosphate (GlcNAc-1-P), which is converted into UDP-GlcNAc by the transfer of uridine 5-monophosphate (from uridine 5-triphosphate), a reaction catalyzed by the N-terminal domain.
  Evidence for the pathway: by sequence model
Member: Lipid-A-disaccharide synthase, gene lpxB (PSPA7_1496), UniProt A6V1E5, EC 2.4.1.182
  a lipid X + a UDP-2-N,3-O-bis[(3R)-3-hydroxyacyl]-alpha-D-glucosamine = a lipid A disaccharide + UDP + H(+) [RHEA:67828]
  Evidence for the pathway: by sequence model
Member: UDP-3-O-acylglucosamine N-acyltransferase, gene lpxD (PSPA7_1493), UniProt A6V1E2, EC 2.3.1.191
  a UDP-3-O-[(3R)-3-hydroxyacyl]-alpha-D-glucosamine + a (3R)-hydroxyacyl-[ACP] = a UDP-2-N,3-O-bis[(3R)-3-hydroxyacyl]-alpha-D-glucosamine + holo-[ACP] + H(+) [RHEA:53836]
  Evidence for the pathway: by sequence model
